Text mining of the figure suggests these Homo sapiens genes: EIF2AK4, CRTC1, MLST8, RRAGC, RPTOR

Caption: Activation and cross-regulation of the GAAC and TOR pathways. Both the GAAC and TOR pathways respond to changes in amino acid availability. The TORC1 complex monitors the availability of nitrogenous compounds and in response to nitrogen limitation, mounts a stress response by freeing Sit4p from its complex. Sit4p then dephosphorylates Gln3p, facilitating dissociation from Ure2p and allowing for translocation of Gln3p to the nucleus to activate NCR gene transcription. Sit4p also dephosphorylates S577 on Gcn2p. Gcn2p is subsequently able to efficiently bind deacylated tRNA during periods of amino acid starvation. Activated Gcn2p phosphorylates eIF2α, decreasing levels of translation while increasing translation of Gcn4p. Gcn4p enters the nucleus and facilitates transcription of amino acid biosynthesis genes. Gcn4p and Gln3p co-regulate a subset of stress response genes which are common to both stress response pathways. The intersection of the aa-tRNA pool with the TOR pathway (blue arrows) occurs through Gcn2p, yet the exact mechanism of the interaction is unclear.
Paper: Aminoacyl-tRNA quality control is required for efficient activation of the TOR pathway regulator Gln3p. Kyle Mohler, et al. RNA Biol. 2018;15(4-5):594-603. PMC6103723, F6
Pathway figure: Activation and cross-regulation of the GAAC and TOR pathways
